ETV2 (ETS variant transcription factor 2)
Homo sapiens, CollecTRI

Content: signed transcription factor to target gene interactions collected from curated and text-mined resources

Activated targets (9):
- ETV2 (ETS variant transcription factor 2): ExTRI (sign from the factor's usual mode); PMID 22267325, 22613723, 24727028
- FLI1 (Fli-1 proto-oncogene, ETS transcription factor): ExTRI, SIGNOR; PMID 24727028
- KDR (kinase insert domain receptor): ExTRI (sign from the factor's usual mode); PMID 23185546
- LMO2 (LIM domain only 2): ExTRI (sign from the factor's usual mode); PMID 22628281
- MMP1 (matrix metallopeptidase 1): ExTRI, GOA, NTNU curated; PMID 12087183, 16619273
- PRKACA (protein kinase cAMP-activated catalytic subunit alpha): ExTRI (sign from the factor's usual mode); PMID 22267325
- SOX9 (SRY-box transcription factor 9): ExTRI, NTNU curated; PMID 22613723
- SPI1 (Spi-1 proto-oncogene): ExTRI, SIGNOR; PMID 24583263
- TEK (TEK receptor tyrosine kinase): ExTRI, NTNU curated; PMID 21425416, 24727028
